# PPP1R17
Type: protein
Organism: Homo sapiens
Identifier: O96001
Protein name: Protein phosphatase 1 regulatory subunit 17

Curated causal relations that act on it:
PRKG1 (cGMP-dependent protein kinase 1) up-regulates PPP1R17 by phosphorylation at Thr119 (KKPRRKDtPALHMSP), Thr68 (KKPRRKDtPALHIPP).
  Evidence (PMID 10051666; Homo sapiens, cerebellar Purkinje cell): Recombinant human G-substrate was phosphorylated efficiently by cGMP-dependent protein kinase exclusively at Thr residues, and it was recognized by antibodies specific for rabbit phospho-G-substrate. The amino acid sequences surrounding the sites of phosphorylation in G-substrate are related to those around Thr-34 and Thr-35 of the dopamine- and cAMP-regulated phosphoprotein DARPP-32 and inhibitor-1, respectively, two potent inhibitors of protein phosphatase 1.